MNXR96847: coenzyme M synthase

Reaction: pyruvate (MNXM23) + coenzyme M (MNXM399) + NH4(+) (MNXM729302) = sulfoethylcysteine (MNXM5937) + H2O (WATER)
Mass and charge balanced.
Compounds:
- pyruvate (MNXM23; chebi:15361), C3H3O3, charge -1, SMILES CC(=O)C(=O)[O-]
- coenzyme M (MNXM399; chebi:58319), C2H5O3S2, charge -1, SMILES O=S(=O)([O-])CCS
- NH4(+) (MNXM729302; chebi:28938), H4N, charge 1, SMILES [H][N+]([H])([H])[H]
- sulfoethylcysteine (MNXM5937; metacycM:CPD-467), C5H10NO5S2, charge -1, SMILES [NH3+][C@@H](CSCCS(=O)(=O)[O-])C(=O)[O-]
- H2O (WATER; mnx:WATER), H2O, charge 0, SMILES [H]O[H]

The same reaction in each source database:
- BiGG COMS: Ammonium + Pyruvate + Coenzyme m = H2O H2O + Sulfoethylcysteine
- MetaCyc R234-RXN: sulfoethylcysteine + H2O => ammonium + coenzyme M + pyruvate
- ModelSEED rxn10479 (coenzyme M synthase; COMS): H2O + sulfoethylcysteine = NH3 + Pyruvate + CoM
- ModelSEED rxn20687 (R234-RXN.c; coenzyme M synthase): H2O + sulfoethylcysteine = NH3 + Pyruvate + CoM
- ModelSEED rxn42942: H2O + sulfoethylcysteine = Pyruvate + CoM + NH4+
